Transcription factor: Ilf3 (interleukin enhancer binding factor 3)
Species: Mus musculus
Database: TRRUST v2
Content: regulatory links found by sentence-based text mining and checked by hand

Activated targets (2):
- Acrv1 (acrosomal vesicle protein 1): PMID 17942973
- Ccne1 (cyclin E1): PMID 25399696

Targets, direction not stated (1):
- Il2 (interleukin 2): PMID 17389650
